Relations of Homo sapiens LCT in Comparative Toxicogenomics Database, through Pathway Commons

LCT is affected by 4,4'-sulfonyldiphenol [PMID 31601247]; 5-aza-2'-deoxycytidine [PMID 18845559]; Arsenic [PMID 25304211]; Resveratrol [PMID 23557933]; S-(1,2-dichlorovinyl)-L-cysteine [PMID 35811015]; aflatoxin B1 [PMID 30157460]; aristolochic acid A [PMID 33212167]; cadmium atom [PMID 35301059]; cyclosporin A [PMID 27989131]; quercetin [PMID 21632981].